A KEGG ortholog group

Reactions catalysed:
* (2R)-4-(Dimethylsulfaniumyl)-2-hydroxybutanoate <=> S,S-Dimethyl-beta-propiothetin (R13447)

Pathways:
* Sulfur metabolism (map00920)
* Metabolic pathways (map01100)
* Microbial metabolism in diverse environments (map01120)

This ortholog is DMSHB decarboxylase.
KEGG ortholog K28066
Symbol: DSYE

Cross-references:
* COG: COG2230

References:
* Wang J et al. Alternative dimethylsulfoniopropionate biosynthesis enzymes in diverse and  abundant microorganisms. Nat Microbiol 9:1979-1992 (2024) doi:10.1038/s41564-024-01715-9
